Mitochondrial dysfunction in adipocyte differentiation: implications for obesity and metabolic syndrome intervention
Mitochondrial dysfunction in adipocyte differentiation: implications for obesity and metabolic syndrome intervention. Yunwen Xu, et al. Acta Biochim Biophys Sin (Shanghai). 2026 May 25;58(5). PMC13191477, F0

Mitochondrial determinants of phenotypic plasticity and energy expenditure in adipocytesExternal stimuli affect the phenotypic transformation of adipocytes by regulating mitochondrial functions, such as mitochondrial biogenesis, OXPHOS efficiency and dynamic balance. A high-fat diet inhibits mitochondrial activity, leading to the “whitening” of white adipocytes and exacerbating energy storage. Cold or exercise activates AMPK, PPAR-γ and other signaling pathways, promoting mitochondrial proliferation and browning and enhancing thermogenesis

Candidate Homo sapiens genes, from OCR of the figure and alias matching: FAS, PRDM16, UCP1, LPL, PDK1
